Bunyamwera fever
KEGG disease H01550
Category: Viral infectious disease

Bunyamwera fever is an infectious disease caused by Bunyamwera virus (BUNV), an orthobunyavirus in the order Bunyavirales of -ssRNA viruses, and transmitted by Aedes and Anopheles mosquitoes. BUNV was first isolated in 1943 in Uganda.

Pathogens:
* Bunyamwera virus

Parent group:
* Mosquito-borne viral fever
* Arthropod-borne viral fever

Classification:
* Human diseases in ICD-11 classification > 01 Certain infectious or parasitic diseases > Certain arthropod-borne viral fevers > 1D4Y  Other specified arthropod-borne viral fevers
* Genome-based classification of infectious diseases > Viral infections > Infections caused by -ssRNA viruses

Cross-references:
* ICD-11: 1D4Y
* ICD-10: A92.8
* MeSH: D002042

References:
* Odhiambo C et al. Phylogenetic analysis of Bunyamwera and Ngari viruses (family Bunyaviridae, genus Orthobunyavirus) isolated in Kenya. Epidemiol Infect 144:389-95 (2016) doi:10.1017/S0950268815001338
